Weitz2020 - SIR model of COVID-19 transmission with shielding (BioModels BIOMD0000000963)

Organism: Homo sapiens; Severe acute respiratory syndrome coronavirus 2
Publication: PMID 32382154
Annotated as: DOID:0080600

The COVID-19 pandemic has precipitated a global crisis, with more than 1,430,000 confirmed cases and more than 85,000 confirmed deaths globally as of 9 April 2020. Mitigation and suppression of new infections have emerged as the two predominant public health control strategies. Both strategies focus on reducing new infections by limiting human-to-human interactions, which could be both socially and economically unsustainable in the long term. We have developed and analyzed an epidemiological intervention model that leverages serological tests to identify and deploy recovered individuals as focal points for sustaining safer interactions via interaction substitution, developing what we term ‘shield immunity’ at the population scale. The objective of a shield immunity strategy is to help to sustain the interactions necessary for the functioning of essential goods and services while reducing the probability of transmission. Our shield immunity approach could substantively reduce the length and reduce the overall burden of the current outbreak, and can work synergistically with social distancing. The present model highlights the value of serological testing as part of intervention strategies, in addition to its well-recognized roles in estimating prevalence and in the potential development of plasma-based therapies.

Compartments: Country (size 1) NCIT:C25464

Species
- Susceptible: initial 0.999; NCIT:C171133
- Infected: initial 0.001; NCIT:C171133
- Recovered: initial 0; NCIT:C171133

Reactions
1. Susceptible_to_Infected: Susceptible => Infected
   modifier: Recovered
   rate = Country * Rate_Law_for_reaction(beta, Susceptible, Infected, alpha, Recovered)
   NCIT:C171133, NCIT:C128320
2. Infected_to_Recovered: Infected => Recovered
   rate = Country * k1 * Infected
   with k1 = 0.1
   NCIT:C171133, NCIT:C25746

Functions
- Rate_Law_for_reaction(beta, S, I, alpha, R) = beta * S * I / (1 + alpha * R)

Parameters
alpha = 0; beta = 0.25; gamma = 0.1; Epidemic_size = 0; Uninfected = 0

Events
- Simulation_end: when time = 199, set Epidemic_size = Recovered, Uninfected = Susceptible